Curated chemical-gene interactions, Comparative Toxicogenomics Database
Organism: Rattus norvegicus

The compound results in increased expression of protein modified form:
- Mapk1, Mapk3 (PMID 15353912)

Interactions in context:
- 2-(2-amino-3-methoxyphenyl)-4H-1-benzopyran-4-one inhibits the reaction [the compound results in increased expression of MAPK1 protein modified form] (PMID 15353912)
- 2-(2-amino-3-methoxyphenyl)-4H-1-benzopyran-4-one inhibits the reaction [Dexamethasone affects the reaction [the compound results in increased expression of MAPK1 protein modified form]] (PMID 15353912)
- Dexamethasone affects the reaction [the compound results in increased expression of MAPK1 protein modified form] (PMID 15353912)
- 2-(2-amino-3-methoxyphenyl)-4H-1-benzopyran-4-one inhibits the reaction [the compound results in increased expression of MAPK3 protein modified form] (PMID 15353912)
- 2-(2-amino-3-methoxyphenyl)-4H-1-benzopyran-4-one inhibits the reaction [Dexamethasone affects the reaction [the compound results in increased expression of MAPK3 protein modified form]] (PMID 15353912)
- Dexamethasone affects the reaction [the compound results in increased expression of MAPK3 protein modified form] (PMID 15353912)

Effects on cell and tissue processes:
- the compound results in increased apoptotic process, in Kidney Tubules, Proximal, Cells, Cultured (PMID 15353912)
- Dexamethasone promotes the reaction [the compound results in increased apoptotic process], in Kidney Tubules, Proximal, Cells, Cultured (PMID 15353912)

Compound: Bacterial Toxins (MeSH D001427)
